Pathway figure: Apoptosis, autophagy and ferroptosis by non-coding RNAs in metastatic non-small cell lung cancer (Review)
Paper: Regulation of apoptosis, autophagy and ferroptosis by non-coding RNAs in metastatic non-small cell lung cancer (Review). Lei Xu, et al. Exp Ther Med. 2022 May;23(5):352. PMC9019694, F2
Candidate Homo sapiens genes, from OCR of the figure and alias matching: LINC01703, CASC19, CDH2, EZH2, LATS2, RAP2B, CDK4, SOX9, ERBB2, LDLR, PXN, HOTAIR, MIR613, HDAC9, MIR1203, LINC00632, STAT3, HMGA2, KLF7, PTEN, KLF2, CCND2, LINC00668, EGFR, CDK14, SMAD2, CCNA2, EIF4A3, CRNDE

Caption: circRNAs regulate cell apoptosis and metastasis of NSCLC. The regulatory circRNAs on NSCLC metastasis are shown on a green background. The targeted miRNAs are shown on a pink background and their corresponding target genes are shown on a brown background; blue background indicates metastatic phenotype. circRNAs, circular RNAs; NSCLC, non-small cell lung cancer; miRNA, microRNA; FSCN1, fascin homolog 1, actin-bundling protein 1; AKT3, AKT serine/threonine kinase 3; NEAT, nuclear paraspeckle assembly transcript; EZH2, enhancer of zeste homolog 2(); KIF2A, kinesin family member 2A; TIPRL, TOR signaling pathway regulator-like.
